Organism: Homo sapiens

Subunits
AT-rich interactive domain-containing protein 1A (ARID1A, UniProt O14497). Involved in transcriptional activation and repression of select genes by chromatin remodeling (alteration of DNA-nucleosome topology). Binds DNA non-specifically. Belongs to the neural progenitors-specific chromatin remodeling complex (npBAF complex) and the neuron-specific chromatin remodeling complex (nBAF complex). During neural development a switch from a stem/progenitor to a post-mitotic chromatin remodeling mechanism occurs as neurons exit the cell cycle and become committed to their adult state. The transition from proliferating neural stem/progenitor cells to post-mitotic neurons requires a switch in subunit composition of the npBAF and nBAF complexes. As neural progenitors exit mitosis and differentiate into neurons, npBAF complexes which contain ACTL6A/BAF53A and PHF10/BAF45A, are exchanged for homologous alternative ACTL6B/BAF53B and DPF1/BAF45B or DPF3/BAF45C subunits in neuron-specific complexes (nBAF). The npBAF complex is essential for the self-renewal/proliferative capacity of the multipotent neural stem cells. The nBAF complex along with CREST plays a role regulating the activity of genes essential for dendrite growth (By similarity).
CREB-binding protein (CREBBP, UniProt Q92793), EC 2.3.1.48. Acetylates histones, giving a specific tag for transcriptional activation. Also acetylates non-histone proteins, like NCOA3 and FOXO1. Binds specifically to phosphorylated CREB and enhances its transcriptional activity toward cAMP-responsive genes. Acts as a coactivator of ALX1 in the presence of EP300.
Histone acetyltransferase p300 (EP300, UniProt Q09472), EC 2.3.1.48. Functions as histone acetyltransferase and regulates transcription via chromatin remodeling. Acetylates all four core histones in nucleosomes. Histone acetylation gives an epigenetic tag for transcriptional activation. Mediates cAMP-gene regulation by binding specifically to phosphorylated CREB protein. Also functions as acetyltransferase for nonhistone targets. Acetylates 'Lys-131' of ALX1 and acts as its coactivator in the presence of CREBBP. Acetylates SIRT2 and is proposed to indirectly increase the transcriptional activity of TP53 through acetylation and subsequent attenuation of SIRT2 deacetylase function. Acetylates HDAC1 leading to its inactivation and modulation of transcription. Acts as a TFAP2A-mediated transcriptional coactivator in presence of CITED2. Plays a role as a coactivator of NEUROD1-dependent transcription of the secretin and p21 genes and controls terminal differentiation of cells in the intestinal epithelium. Promotes cardiac myocyte enlargement. Can also mediate transcriptional repression. Binds to and may be involved in the transforming capacity of the adenovirus E1A protein. In case of HIV-1 infection, it is recruited by the viral protein Tat. Regulates Tat's transactivating activity and may help inducing chromatin remodeling of proviral genes. Acetylates FOXO1 and enhances its transcriptional activity.

Enzyme or complex: p300-CBP-p270 complex